Etoricoxib
Homo sapiens, Comparative Toxicogenomics Database, MeSH D000077613

Etoricoxib results in decreased activity of protein:
- ABCB11 (PMID 20829430)
- CYP1A2 (PMID 18816299)
- PTGS2 (PMID 17164136)

Etoricoxib results in increased expression of mRNA:
- CYP1A1 (PMID 37890551)

Etoricoxib results in decreased expression of mRNA:
- ICAM1 (PMID 17931847)

Etoricoxib results in decreased expression of protein:
- ICAM1 (PMID 17931847)

Etoricoxib results in decreased activity of protein mutant form:
- PTGS2 (PMID 22245433)

Interactions in context:
- Etoricoxib inhibits the reaction [2-methyl-2H-pyrazole-3-carboxylic acid (2-methyl-4-o-tolylazophenyl)amide results in increased activity of AHR protein] (PMID 37890551)
- 2-(1'H-indole-3'-carbonyl)thiazole-4-carboxylic acid methyl ester promotes the reaction [Etoricoxib results in increased expression of CYP1A1 protein] (PMID 37890551)
- CYP3A4 protein results in increased metabolism of Etoricoxib (PMID 18084859)
